# interferon-inducible double-stranded RNA-dependent protein kinase activator A
KEGG ortholog K24540
Symbol: PRKRA

[Diseases]
* Primary dystonia (H00831)

[Functional classification]
* KEGG Orthology (KO) > Brite Hierarchies > Protein families: genetic information processing > Chromosome and associated proteins
* Chromosome and associated proteins > Eukaryotic type > Gene silencing > microRNA pathway > RISC loading complex

[Genes in model organisms]
* Homo sapiens (human): PRKRA
* Mus musculus (house mouse): Prkra
* Rattus norvegicus (rat): Prkra
* Danio rerio (zebrafish): prkra

[References]
* Patel RC and Sen GC. PACT, a protein activator of the interferon-induced protein kinase, PKR. EMBO J 17:4379-90 (1998) PMID:9687506
